Compound: Osladin
KEGG compound C08905

## Properties
  Formula: C45H74O17
  Exact mass: 886.4926
  Mol weight: 887.06

## Classification
  Phytochemical compounds > Terpenoids > Steroids > Cholestane
  Glycosides > O-glycosides > Saponins > Steroid

## Cross-references
  CAS: 33650-66-7
  PubChem: 11097
  ChEBI: 7800
  KNApSAcK: C00003583
  NIKKAJI: J37.126B
